FMN biosynthesis in Shigella flexneri

Class: Cofactor biosynthesis

Sub-pathway: FMN from riboflavin (ATP route)
Step 1 of 1: Bifunctional riboflavin kinase/FMN adenylyltransferase, gene ribF (SF0021), UniProt P0AG43, EC 2.7.1.26, 2.7.7.2
  riboflavin + ATP = FMN + ADP + H(+) [RHEA:14357]
  FMN + ATP + H(+) = FAD + diphosphate [RHEA:17237]
  Function: Catalyzes the phosphorylation of riboflavin to FMN followed by the adenylation of FMN to FAD.
  Evidence for the pathway: by similarity
